Complex: Polycomb Repressive Complex 2
Organism: Caenorhabditis elegans
Complex Portal accession: CPX-368
Also called: Mes-2/Mes-3/Mes-6 complex; PcG protein complex; Polycomb group protein complex; Histone-lysine N-methyltransferase mes complex

Chromatin repressor complex that di- and tri-methylates lysine 27 of histone H3 in the early embryo and adult germline to transcriptionally repress target genes. In the germline, silencing occurs on the X chromosomes in hermaphrodites thus controlling germline development.

Properties: Stokes radius is approximately 6.93nm. Molecular mass is approximately 255kDa.

Gene Ontology: PcG protein complex (GO:0031519); negative regulation of gene expression (GO:0010629); histone methyltransferase activity (H3-K27 specific) (GO:0046976)

Components:
mes-2 (Histone-lysine N-methyltransferase mes-2, UniProt O17514)
mes-3 (Polycomb protein mes-3, UniProt Q10665)
mes-6 (Polycomb protein mes-6, UniProt Q9GYS1)

EC: 2.1.1.43
Evidence: physical interaction evidence used in manual assertion (ECO:0000353); intact:EBI-11615841
References: PMID 11320248, PMID 15380065